PRPP biosynthesis
Organism: Saccharomyces cerevisiae S288C
Type: Gene Ontology causal activity model

Activities:
1. ribose phosphate diphosphokinase activity, enabled by PRS1 [automatically integrated combinatorial: GO_REF:0000123]
   ATP(4-) + D-ribofuranose 5-phosphate(2-) => hydron + adenosine 5'-monophosphate(2-) + 5-O-phosphonato-alpha-D-ribofuranosyl diphosphate(5-) [GO_REF:0000123]
   occurs in: cytosol [GO_REF:0000123]
   part of: ribose phosphate diphosphokinase activity [GO_REF:0000123]

2. ribose phosphate diphosphokinase activity, enabled by PRS2 [automatically integrated combinatorial: GO_REF:0000123]
   ATP(4-) + D-ribofuranose 5-phosphate(2-) => hydron + adenosine 5'-monophosphate(2-) + 5-O-phosphonato-alpha-D-ribofuranosyl diphosphate(5-) [GO_REF:0000123]
   occurs in: cytosol [GO_REF:0000123]
   part of: ribose phosphate diphosphokinase activity [GO_REF:0000123]

3. ribose phosphate diphosphokinase activity, enabled by PRS3 [automatically integrated combinatorial: GO_REF:0000123]
   ATP(4-) + D-ribofuranose 5-phosphate(2-) => hydron + adenosine 5'-monophosphate(2-) + 5-O-phosphonato-alpha-D-ribofuranosyl diphosphate(5-) [GO_REF:0000123]
   occurs in: cytosol [GO_REF:0000123]
   part of: ribose phosphate diphosphokinase activity [GO_REF:0000123]

4. ribose phosphate diphosphokinase activity, enabled by PRS4 [automatically integrated combinatorial: GO_REF:0000123]
   ATP(4-) + D-ribofuranose 5-phosphate(2-) => hydron + adenosine 5'-monophosphate(2-) + 5-O-phosphonato-alpha-D-ribofuranosyl diphosphate(5-) [GO_REF:0000123]
   occurs in: cytosol [GO_REF:0000123]
   part of: ribose phosphate diphosphokinase activity [GO_REF:0000123]

5. ribose phosphate diphosphokinase activity, enabled by PRS5 [automatically integrated combinatorial: GO_REF:0000123]
   ATP(4-) + D-ribofuranose 5-phosphate(2-) => hydron + adenosine 5'-monophosphate(2-) + 5-O-phosphonato-alpha-D-ribofuranosyl diphosphate(5-) [GO_REF:0000123]
   occurs in: cytosol [GO_REF:0000123]
   part of: ribose phosphate diphosphokinase activity [GO_REF:0000123]

Gene products: PRS1, PRS2, PRS3, PRS4, PRS5